Therapeutics Targeting the Core Apoptotic Machinery
Therapeutics Targeting the Core Apoptotic Machinery. Claudia Hamilton, et al. Cancers (Basel). 2021 Jun;13(11):2618. PMC8198123, F2

The extrinsic apoptosis pathway. The death receptor-mediated extrinsic apoptosis pathway is initiated following ligand binding to a trimeric death receptor. In the case of Tumor necrosis factor (TNF)-related apoptosis-inducing ligand (TRAIL) binding the TRAIL receptor (TRAIL-R) the adaptor protein, Fas-associated death domain (FADD), is recruited to the death receptor via homotypic death domain interactions. FADD subsequently recruits procaspase-8 through interactions of their respective death effector domains, forming the death inducing signaling complex (DISC). Procaspase-8 dimerizes and is activated to release the active caspase-8 homodimer. FADD-like IL1β-converting enzyme inhibitory protein (FLIP) can also be recruited to the DISC where it can modulate the activation of caspase-8. In Type I cells, caspase-8 directly activates effector procaspase-3 and -7. In type II cells, apoptosis depends on caspase-8-mediated cleavage of BH3-interacting domain death agonist (BID). Activated tBID translocates to the mitochondria to induce BCL-2 associated X protein (BAX)/ BCL-2 antagonist killer 1 (BAK) mediated mitochondrial outer membrane permeabilization (MOMP). Subsequent second mitochondrial activator of caspase (SMAC) release neutralizes X-linked inhibitor of apoptosis (XIAP) and permits the final auto-catalytic step in the activation of caspases-3/7. Created with BioRender.com (accessed on 25 May 2021).

Text mining of the figure suggests these Homo sapiens genes: FAS, FADD, BID, XIAP, BAX
